# MalI regulon

Organism: Escherichia coli str. K-12 substr. MG1655
Source: CollecTF

Repressed targets (3):
- malI (b1620), DNA-binding transcriptional repressor MalI: site GGTAAAACGTTTTATC at NC_000913.2:1697235-1697250, Beta-gal reporter assay, Multiple sequence alignment (MSA), Random mutagenesis, Visual sequence inspection, PMID 20141531
Operon b1622 to b1621
  - malY (b1622), negative regulator of MalT activity/cystathionine beta-lyase: site GATAAAACGTTTTATC at NC_000913.2:1697313-1697328, Beta-gal reporter assay, Multiple sequence alignment (MSA), Random mutagenesis, Visual sequence inspection, PMID 20141531
  - malX (b1621), PTS enzyme IIBC component MalX

Regulator gene: P18811, DNA-binding transcriptional repressor MalI
